Protoheme biosynthesis in Rickettsia bellii (strain OSU 85-389)

Class: Porphyrin-containing compound metabolism

Sub-pathway: protoheme from protoporphyrin-IX
Step 1 of 1: Ferrochelatase, gene hemH (A1I_07945), UniProt A8GYD7, EC 4.98.1.1
  heme b + 2 H(+) = protoporphyrin IX + Fe(2+) [RHEA:22584]
  Location: Cytoplasm
  Evidence for the pathway: by sequence model
